L-Arabinose
KEGG compound C11476

## Properties
* Formula: C5H10O5
* Exact mass: 150.0528
* Mol weight: 150.13

## Comment
* L-Arabinopyranose
* L-Arabinofuranose

## Cross-references
* CAS: 5328-37-0
* PubChem: 13646
* PDB-CCD: LAI[PDBj]
* NIKKAJI: J14.786I
